Activation of TGFB stimulates NFKB and MAPK signaling pathways with the subsequent activation of the Wnt/Beta-catenin pathway
Phytochemical Compounds as Promising Therapeutics for Intestinal Fibrosis in Inflammatory Bowel Disease: A Critical Review. Aya A. Touny, et al. Nutrients. 2024 Nov;16(21). PMC11547603, F2

Activation of TGF-β stimulates NFκB and MAPK signaling pathways with the subsequent activation of the Wnt/β-catenin pathway. Abbreviations: TRAF—TNF receptor associated factor, TAK1—transforming growth factor-β activated kinase 1, MEKK1—mitogen-activated protein kinase kinase1, IKK—inhibitor of nuclear factor-κB (IκB) kinase, MKK—mitogen-activated protein kinase kinase, IKβ—I-kappaB kinase, ECM—extracellular matrix, EMT—epithelial–mesenchymal transition (↑—increased)

Possible Homo sapiens genes, matched automatically to the figure's text: TGFBR2, TGFBR1, TRAF6, TRAF4
